Possible Homo sapiens genes, matched automatically to the figure's text: TRAF6, SYK, GRB2, NFATC1
Possible Mus musculus genes, matched automatically to the figure's text: Traf6, Syk, Grb2, Nfatc1

Caption: Summary of the inhibitory effects of BSNXD on osteoclast differentiation.Notes: The suppression of BSNXD on RANKL-induced activation of the NFATc1 via ERα pathway is correlated with the inhibition of osteoclastogenesis. The attenuation of the ERα-dependent NF-κB signaling pathway may correspond to a mechanism that contributes to the suppression of NFATc1 expression by BSNXD.Abbreviations: BSNXD, Bu-Shen-Ning-Xin decoction; RANKL, receptor activation of nuclear factor κB ligand; ER, estrogen receptor; NFATc1, nuclear factor of activated T-cells, cytoplasmic 1 1; M-CSF, macrophage-colony-stimulating factor.
Paper: Bu-Shen-Ning-Xin decoction: inhibition of osteoclastogenesis by abrogation of the RANKL-induced NFATc1 and NF-κB signaling pathways via selective estrogen receptor α. Ling Wang, et al. Drug Des Devel Ther. 2015;9:3755-3766. PMC4516212, F5
Pathway figure: Summary of the inhibitory effects of BSNXD on osteoclast differentiation.Notes: The suppression of BSNXD on RANKL-induced activation of the NFATc1 via ERA pathway is correlated with the inhibition of osteoclastogenesis
